Reaction: 4,4'-Dihydroxy-alpha-methylstilbene + Oxygen <=> 4-Hydroxybenzaldehyde + 4'-Hydroxyacetophenone
KEGG reaction R06886

Equation:
4,4'-Dihydroxy-alpha-methylstilbene + Oxygen <=> 4-Hydroxybenzaldehyde + 4'-Hydroxyacetophenone

Compounds:
  Oxygen (C00007, O2)
  4-Hydroxybenzaldehyde (C00633, C7H6O2)
  4'-Hydroxyacetophenone (C10700, C8H8O2)
  4,4'-Dihydroxy-alpha-methylstilbene (C13632, C15H14O2)

Substrate-product pairs:
  4-Hydroxybenzaldehyde / 4,4'-Dihydroxy-alpha-methylstilbene (RC01576)
  4'-Hydroxyacetophenone / 4,4'-Dihydroxy-alpha-methylstilbene (RC01643)

Pathways:
  Bisphenol degradation (map00363)
  Metabolic pathways (map01100)
  Microbial metabolism in diverse environments (map01120)

Enzymes:
  (EC 1.3.-.-)

Comment:
  4,4'-dihydroxy-alpha-methylstilbene dioxygenase
